SMAD3-SMAD4-FOXO4 complex

Organism: Homo sapiens

Reactions it takes part in:
akt murine thymoma viral oncogene homolog 1 => Bcl2-associated agonist of cell death + Apoptosome-procaspase 9 complex + SMAD3-SMAD4-FOXO4 complex + Inhibitor of nuclear factor kappa-B kinase subunit alpha

Regulation:
akt murine thymoma viral oncogene homolog 1 inhibits (-) SMAD3-SMAD4-FOXO4 complex

Subunits:
Forkhead box protein O4 (FOXO4, UniProt P98177). Transcription factor involved in the regulation of the insulin signaling pathway. Binds to insulin-response elements (IREs) and can activate transcription of IGFBP1. Down-regulates expression of HIF1A and suppresses hypoxia-induced transcriptional activation of HIF1A-modulated genes. Also involved in negative regulation of the cell cycle
Mothers against decapentaplegic homolog 3 (SMAD3, UniProt P84022). Receptor-regulated SMAD (R-SMAD) that is an intracellular signal transducer and transcriptional modulator activated by TGF-beta (transforming growth factor) and activin type 1 receptor kinases. Binds the TRE element in the promoter region of many genes that are regulated by TGF-beta and, on formation of the SMAD3/SMAD4 complex, activates transcription. Also can form a SMAD3/SMAD4/JUN/FOS complex at the AP-1/SMAD site to regulate TGF-beta-mediated transcription. Has an inhibitory effect on wound healing probably by modulating both growth and migration of primary keratinocytes and by altering the TGF-mediated chemotaxis of monocytes. This effect on wound healing appears to be hormone-sensitive. Regulator of chondrogenesis and osteogenesis and inhibits early healing of bone fractures. Positively regulates PDPK1 kinase activity by stimulating its dissociation from the 14-3-3 protein YWHAQ which acts as a negative regulator.
Mothers against decapentaplegic homolog 4 (SMAD4, UniProt Q13485). In muscle physiology, plays a central role in the balance between atrophy and hypertrophy. When recruited by MSTN, promotes atrophy response via phosphorylated SMAD2/4. MSTN decrease causes SMAD4 release and subsequent recruitment by the BMP pathway to promote hypertrophy via phosphorylated SMAD1/5/8. Acts synergistically with SMAD1 and YY1 in bone morphogenetic protein (BMP)-mediated cardiac-specific gene expression. Binds to SMAD binding elements (SBEs) (5'-GTCT/AGAC-3') within BMP response element (BMPRE) of cardiac activating regions (By similarity). Common SMAD (co-SMAD) is the coactivator and mediator of signal transduction by TGF-beta (transforming growth factor). Component of the heterotrimeric SMAD2/SMAD3-SMAD4 complex that forms in the nucleus and is required for the TGF-mediated signaling. Promotes binding of the SMAD2/SMAD4/FAST-1 complex to DNA and provides an activation function required for SMAD1 or SMAD2 to stimulate transcription. Component of the multimeric SMAD3/SMAD4/JUN/FOS complex which forms at the AP1 promoter site; required for synergistic transcriptional activity in response to TGF-beta. May act as a tumor suppressor. Positively regulates PDPK1 kinase activity by stimulating its dissociation from the 14-3-3 protein YWHAQ which acts as a negative regulator.